# protein adenylyltransferase / cysteine protease
KEGG ortholog K26083
Symbol: ibpA, pfhB2
EC: 2.7.7.108, 3.4.22.-

## Functional classification
* KEGG Orthology (KO) > Brite Hierarchies > Protein families: metabolism > Peptidases and inhibitors
* Enzymes > 2. Transferases > 2.7  Transferring phosphorus-containing groups > 2.7.7  Nucleotidyltransferases > 2.7.7.108  protein adenylyltransferase
* Peptidases and inhibitors > Cysteine peptidases > Family C58

## Cross-references
* COG: COG1196 COG2184
* GO: 0070733

## References
* Xiao J et al. Structural basis of Fic-mediated adenylylation. Nat Struct Mol Biol 17:1004-10 (2010) doi:10.1038/nsmb.1867
* Mattoo S et al. Comparative analysis of Histophilus somni immunoglobulin-binding protein A (IbpA) with other fic domain-containing enzymes reveals differences in substrate and nucleotide specificities. J Biol Chem 286:32834-42 (2011) doi:10.1074/jbc.M111.227603
